Type: peptide

Targets:
- BB1 receptor [NMBR] (agonist, full agonist; pIC50 8.4-8.8; human; PMID 21729729)
- BB1 receptor [NMBR] (agonist, full agonist; pKi 7.5-7.5; human; PMID 10454496, 7838118)
- BB1 receptor [Nmbr] (agonist, full agonist; pKi 7.5-7.7; rat; PMID 10454496, 7838118)
- BB2 receptor [GRPR] (agonist; pIC50 9.8-10.2; human; PMID 21729729)
- BB2 receptor [GRPR] (agonist, full agonist; pKi 7.4-8.8; human; PMID 10454496, 7838118)
- BB2 receptor [Grpr] (agonist, full agonist; pKi 8.2-9.1; mouse; PMID 7838118)
- BB2 receptor [Grpr] (agonist, full agonist; pKi 8.4; rat; PMID 7838118)

Ligand: bombesin